MNXR190513: Adenosyl cobinamide phosphate guanyltransferase

Reaction: adenosylcob(III)inamide-GDP (MNXM1101279) + diphosphate (MNXM11) = GTP (MNXM1103553) + adenosylcob(III)inamide phosphate (MNXM1104880) + H(+) (MNXM1)
Mass and charge balanced.
Compounds:
- adenosylcob(III)inamide-GDP (MNXM1101279; chebi:60487), C68H95CoN21O21P2, charge -1, SMILES CC1=C2N3[C@H]([C@H](CC(N)=O)[C@@]2(C)CCC(=O)NC[C@@H](C)OP(=O)([O-])OP(=O)([O-])OC[C@H]2O[C@@H](N4C=NC5=C4N=C(N)NC5=O)[C@H](O)[C@@H]2O)[C@]2(C)[N+]4=C(C(C)=C5[N+]6=C(C=C7[N+](=C1[C@@H](CCC(N)=O)C7(C)C)[Co-2]364C[C@H]1O[C@@H](N3C=NC4=C3N=CN=C4N)[C@H](O)[C@@H]1O)[C@@H](CCC(N)=O)[C@]5(C)CC(N)=O)[C@@H](CCC(N)=O)[C@]2(C)CC(N)=O
- diphosphate (MNXM11; chebi:33019), HO7P2, charge -3, SMILES [H]OP(=O)([O-])OP(=O)([O-])[O-]
- GTP (MNXM1103553; chebi:37565), C10H12N5O14P3, charge -4, SMILES NC1=NC2=C(N=CN2[C@@H]2O[C@H](COP(=O)([O-])OP(=O)([O-])OP(=O)([O-])[O-])[C@@H](O)[C@H]2O)C(=O)N1
- adenosylcob(III)inamide phosphate (MNXM1104880; chebi:58502), C58H83CoN16O14P, charge -1, SMILES CC1=C2N3[C@H]([C@H](CC(N)=O)[C@@]2(C)CCC(=O)NC[C@@H](C)OP(=O)([O-])[O-])[C@]2(C)[N+]4=C(C(C)=C5[N+]6=C(C=C7[N+](=C1[C@@H](CCC(N)=O)C7(C)C)[Co-2]364C[C@H]1O[C@@H](N3C=NC4=C3N=CN=C4N)[C@H](O)[C@@H]1O)[C@@H](CCC(N)=O)[C@]5(C)CC(N)=O)[C@@H](CCC(N)=O)[C@]2(C)CC(N)=O
- H(+) (MNXM1; mnx:PROTON), H, charge 1, SMILES [H+]
EC numbers: 2.7.7.62 (adenosylcobinamide-phosphate guanylyltransferase)

The same reaction in each source database:
- BiGG ACBIPGT (Adenosyl cobinamide phosphate guanyltransferase): Adenosine-GDP-cobinamide + Diphosphate = Adenosyl cobinamide phosphate + GTP C10H12N5O14P3 + H+
- KEGG R05222 (GTP:adenosylcobinamide-phosphate guanylyltransferase): Adenosyl cobinamide phosphate + GTP <=> Adenosine-GDP-cobinamide + Diphosphate
- MetaCyc COBINPGUANYLYLTRANS-RXN: H+ + adenosyl-cobinamide phosphate + GTP => adenosylcobinamide-GDP + diphosphate
- Rhea 22712: adenosylcob(III)inamide phosphate + GTP + H(+) = adenosylcob(III)inamide-GDP + diphosphate
- SABIO-RK 4833: GTP + Adenosyl cobinamide phosphate = Diphosphate + Adenosine-GDP-cobinamide
- ModelSEED rxn03537 (R05222; Adenosyl cobinamide phosphate guanyltransferase; AdoCbi kinase/AdoCbi-phosphate guanylyltransferase; CobU; GTP:adenosylcobinamide-phosphate guanylyltransferase; adenosylcobinamide kinase/adenosylcobinamide-phosphate guanylyltransferase; adenosylcobinamide-phosphate guanylyltransferase): GTP + Adenosyl cobinamide phosphate = PPi + Adenosylcobinamide-GDP
